Lipid IV(A) biosynthesis in Campylobacter jejuni subsp. jejuni serotype O:6 (strain 81116 / NCTC 11828)

Class: Glycolipid biosynthesis

Sub-pathway: lipid IV(A) from (3R)-3-hydroxytetradecanoyl-[acyl-carrier-protein] and UDP-N-acetyl-alpha-D-glucosamine
Step 1 of 6: Acyl-[acyl-carrier-protein]--UDP-N-acetylglucosamine O-acyltransferase, gene lpxA (C8J_0251), UniProt A8FK63, EC 2.3.1.129
  a (3R)-hydroxyacyl-[ACP] + UDP-N-acetyl-alpha-D-glucosamine = a UDP-3-O-[(3R)-3-hydroxyacyl]-N-acetyl-alpha-D-glucosamine + holo-[ACP] [RHEA:67812]
  Location: Cytoplasm
  Function: Involved in the biosynthesis of lipid A, a phosphorylated glycolipid that anchors the lipopolysaccharide to the outer membrane of the cell.
  Evidence for the pathway: by sequence model
Step 2 of 6: UDP-3-O-acyl-N-acetylglucosamine deacetylase, gene lpxC (C8J_0125), UniProt A8FJT7, EC 3.5.1.108
  a UDP-3-O-[(3R)-3-hydroxyacyl]-N-acetyl-alpha-D-glucosamine + H2O = a UDP-3-O-[(3R)-3-hydroxyacyl]-alpha-D-glucosamine + acetate [RHEA:67816]
  Cofactors: Zn(2+)
  Evidence for the pathway: by sequence model
Step 6 of 6: Tetraacyldisaccharide 4'-kinase, gene lpxK (C8J_0762), UniProt A8FLM4, EC 2.7.1.130
  a lipid A disaccharide + ATP = a lipid IVA + ADP + H(+) [RHEA:67840]
  Function: Transfers the gamma-phosphate of ATP to the 4'-position of a tetraacyldisaccharide 1-phosphate intermediate (termed DS-1-P) to form tetraacyldisaccharide 1,4'-bis-phosphate (lipid IVA).
  Evidence for the pathway: by sequence model
